MNXR119589: reaction in the MetaNetX namespace

Reaction: scalarane-17alpha-19-diol = (2E,6E,10E,14E)-geranylfarnesol + H2O
Mass and charge balanced.
EC numbers: 4.2.1

The same reaction in each source database:
- MetaCyc RXN-15755: scalarane-17alpha-19-diol <= all-trans-geranylfarnesol + H2O
- Rhea 66464: (2E,6E,10E,14E)-geranylfarnesol + H2O = scalarane-17alpha-19-diol
- ModelSEED rxn42779: scalarane-17alpha-19-diol = H2O + all-E-geranylfarnesol
